[formate-C-acetyltransferase]-activating enzyme
Rhea reaction RHEA:19225

Enzyme classification: EC 1.97.1.4, [formate-C-acetyltransferase]-activating enzyme
Equation: glycyl-[formate C-acetyltransferase] + reduced [flavodoxin] + S-adenosyl-L-methionine = glycin-2-yl radical-[formate C-acetyltransferase] + semiquinone [flavodoxin] + 5'-deoxyadenosine + L-methionine + H(+)
Participants:
- glycyl-[formate C-acetyltransferase]: GENERIC:12190; reactive part glycine residue (CHEBI:29947)
- reduced [flavodoxin]: GENERIC:10622; reactive part FMNH2 (CHEBI:57618)
- S-adenosyl-L-methionine [S-adenosyl-L-methionine zwitterion]: CHEBI:59789; formula C15H23N6O5S, charge 1; SMILES C[S+](CC[C@H]([NH3+])C(=O)[O-])C[C@H]1O[C@@H](n2cnc3c(N)ncnc32)[C@H](O)[C@@H]1O
- glycin-2-yl radical-[formate C-acetyltransferase]: GENERIC:12191; reactive part glycin-2-yl radical residue (CHEBI:32722)
- semiquinone [flavodoxin]: GENERIC:14480; reactive part FMNH(.) (CHEBI:140311)
- 5'-deoxyadenosine: CHEBI:17319; formula C10H13N5O3, charge 0; SMILES C[C@H]1O[C@@H](n2cnc3c(N)ncnc32)[C@H](O)[C@@H]1O
- L-methionine [L-methionine zwitterion]: CHEBI:57844; formula C5H11NO2S, charge 0; SMILES CSCC[C@H]([NH3+])C(=O)[O-]
- H(+) [hydron]: CHEBI:15378; formula H, charge 1; SMILES [H+]
Reaction SMILES (left to right): *NCC(*)=O.CC1=C(C)C=C2C(=C1)NC1=C(NC(=O)NC1=O)N2C[C@H](O)[C@H](O)[C@H](O)COP(=O)([O-])[O-].C[S+](CC[C@H]([NH3+])C(=O)[O-])C[C@H]1O[C@@H](N2C=NC3=C2N=CN=C3N)[C@H](O)[C@@H]1O>>*N[C]([H])C(*)=O.CC1=C(C)C=C2C(=C1)[N]C1=C(NC(=O)NC1=O)N2C[C@H](O)[C@H](O)[C@H](O)COP(=O)([O-])[O-].C[C@H]1O[C@@H](N2C=NC3=C(N)N=CN=C32)[C@H](O)[C@@H]1O.CSCC[C@H]([NH3+])C(=O)[O-].[H+]
Status: approved, chemically balanced.
Gene Ontology function: GO:0043364 glycyl-radical enzyme activating activity
Cross-references: MetaCyc TDCEACT-RXN; KEGG R04710
Specific form of: glycyl-[protein] + reduced [flavodoxin] + S-adenosyl-L-methionine = glycin-2-yl radical-[protein] + semiquinone [flavodoxin] + 5'-deoxyadenosine + L-methionine + H(+) (RHEA:61976)

Enzymes curated in Swiss-Prot (23 proteins, 21 organisms):
- Clostridium pasteurianum: act, Pyruvate formate-lyase-activating enzyme (Q46267)
- Escherichia coli (strain K12): pflA, Pyruvate formate-lyase 1-activating enzyme (P0A9N4); pflC, Pyruvate formate-lyase 2-activating enzyme (P32675); ybiY, Putative pyruvate formate-lyase 3-activating enzyme (P75794)
- Escherichia coli O157:H7: pflA, Pyruvate formate-lyase 1-activating enzyme (P0A9N6)
- Escherichia coli O6:H1 (strain CFT073 / ATCC 700928 / UPEC): pflA, Pyruvate formate-lyase 1-activating enzyme (P0A9N5)
- Haemophilus influenzae (strain ATCC 51907 / DSM 11121 / KW20 / Rd): pflA, Pyruvate formate-lyase 1-activating enzyme (P43751)
- Listeria innocua serovar 6a (strain ATCC BAA-680 / CLIP 11262): pflA, Pyruvate formate-lyase-activating enzyme (P0A443)
- Listeria monocytogenes serotype 4b (strain F2365): pflA, Pyruvate formate-lyase-activating enzyme (Q71ZR3)
- Listeria monocytogenes serovar 1/2a (strain ATCC BAA-679 / EGD-e): pflA, Pyruvate formate-lyase-activating enzyme (P0A442)
- Shigella flexneri: pflA, Pyruvate formate-lyase 1-activating enzyme (P0A9N7)
- Staphylococcus aureus (strain COL): pflA, Pyruvate formate-lyase-activating enzyme (Q5HJF3)
- Staphylococcus aureus (strain MRSA252): pflA, Pyruvate formate-lyase-activating enzyme (Q6GK89)
- Staphylococcus aureus (strain MSSA476): pflA, Pyruvate formate-lyase-activating enzyme (Q6GCP9)
- Staphylococcus aureus (strain MW2): pflA, Pyruvate formate-lyase-activating enzyme (Q7A1W8)
- Staphylococcus aureus (strain Mu50 / ATCC 700699): pflA, Pyruvate formate-lyase-activating enzyme (Q99WZ6)
- Staphylococcus aureus (strain N315): pflA, Pyruvate formate-lyase-activating enzyme (Q7A7X5)
- Staphylococcus aureus (strain NCTC 8325 / PS 47): pflA, Pyruvate formate-lyase-activating enzyme (Q2G1D7)
- Staphylococcus aureus (strain USA300): pflA, Pyruvate formate-lyase-activating enzyme (Q2FK43)
- Staphylococcus aureus (strain bovine RF122 / ET3-1): pflA, Pyruvate formate-lyase-activating enzyme (Q2YV52)
- Staphylococcus epidermidis (strain ATCC 12228 / FDA PCI 1200): pflA, Pyruvate formate-lyase-activating enzyme (Q8CTX5)
- Staphylococcus epidermidis (strain ATCC 35984 / DSM 28319 / BCRC 17069 / CCUG 31568 / BM 3577 / RP62A): pflA, Pyruvate formate-lyase-activating enzyme (Q5HKI0)
- Streptococcus mutans serotype c (strain ATCC 700610 / UA159): act, Pyruvate formate-lyase-activating enzyme (O68575)

Literature: PMID:1310545, PMID:11395404, PMID:18852451, PMID:8175649
